Reaction: ADP (MNXM40333) [side 1] + dUDP (MNXM572) [side 2] = ADP (MNXM40333) [side 2] + dUDP (MNXM572) [side 1]
Mass and charge balanced. Transport between compartments.

The same reaction in each source database:
- BiGG: ADP C10H12N5O10P2 [cytosol] + DUDP C9H11N2O11P2 [mitochondrion] = DUDP C9H11N2O11P2 [cytosol] + ADP C10H12N5O10P2 [mitochondrion]
- VMH: ADP [mitochondrion] + dUDP [cytosol] => ADP [cytosol] + dUDP [mitochondrion]

Names: DUDP transport via ADP antiport

Source identifiers: BiGG DNDPt18m, VMH DNDPt18m
MetaNetX MNXR97636
